Type: peptide

Targets:
Y1 receptor [Npy1r] (agonist, full agonist; pKi 9.2; rat; PMID 9145427)
Y2 receptor [NPY2R] (agonist, full agonist; pKi 8.8; human; PMID 7592910)
Y4 receptor [Npy4r] (agonist, full agonist; pKi 7.9; rat; PMID 9145427)
Y4 receptor [Npy4r] (agonist, full agonist; pIC50 5.6-7.1; mouse; PMID 8641440)
Y5 receptor [NPY5R] (agonist, full agonist; pKi 8.9; human; PMID 8824284)
Y5 receptor [Npy5r] (agonist, full agonist; pKi 8.9; rat; PMID 8824284)

Ligand: NPY-(2-36)